iEcDH1_1363: Purine metabolism
Organism: Escherichia coli DH1
1 reaction and 1 gene.
The model file names no subsystems; reactions are grouped by the subsystem or pathway that their identifiers have in BiGG, VMH, KEGG or MetaCyc, so a group may be only a fragment of its pathway.

1. Deoxyadenylate kinase (DADK_copy2), EC 2.7.4.11, 2.7.4.13, 2.7.4.3
   ATP + DAMP ⇌ ADP + DADP  (cytosol)
   Genes: EcDH1_3136